Relations of Homo sapiens GPR137C in Comparative Toxicogenomics Database, through Pathway Commons

GPR137C is affected by 5-fluorouracil [PMID 16584549]; Lactic Acid [PMID 30851411]; Silver [PMID 26014281]; aflatoxin B1 [PMID 30157460]; benzo[a]pyrene [PMID 21632981, 27901495, 30157460]; copper(II) sulfate [PMID 19549813]; leflunomide [PMID 28988120]; methylmercury chloride [PMID 28001369]; paracetamol [PMID 22230336, 29067470, 33387578]; potassium chromate [PMID 22714537]; sodium arsenite [PMID 29319823]; sulforaphane [PMID 31838189]; sunitinib [PMID 31533062]; theophylline [PMID 18951874]; trichostatin A [PMID 24935251]; valproic acid [PMID 24935251, 25064622, 25979313, 29154799].